Organism: Homo sapiens

Regulation collected from pathway and interaction resources:
Binding partners, no direction known: FXYD6 [HuRI, IntAct; PMID 32296183]

Intercellular roles and location: intracellular, transmembrane

Target: SVOP
Identifier: Q8N4V2
Protein name: Synaptic vesicle 2-related protein